MNXR176392: RXN-8323.c

Reaction: 1,2-di-(9Z,12Z-octadecadienoyl)-sn-glycero-3-phosphocholine = 1-(9Z,12Z,15Z-octadecatrienoyl)-2-(9Z,12Z-octadecadienoyl)-sn-glycero-3-phosphocholine
Not balanced or not checked.
Compounds:
- 1,2-di-(9Z,12Z-octadecadienoyl)-sn-glycero-3-phosphocholine (MNXM6595; chebi:42027), C44H80NO8P, charge 0, SMILES CCCCC/C=C\C/C=C\CCCCCCCC(=O)OC[C@H](COP(=O)([O-])OCC[N+](C)(C)C)OC(=O)CCCCCCC/C=C\C/C=C\CCCCC
- 1-(9Z,12Z,15Z-octadecatrienoyl)-2-(9Z,12Z-octadecadienoyl)-sn-glycero-3-phosphocholine (MNXM7982; chebi:89439), C44H78NO8P, charge 0, SMILES CC/C=C\C/C=C\C/C=C\CCCCCCCC(=O)OC[C@H](COP(=O)([O-])OCC[N+](C)(C)C)OC(=O)CCCCCCC/C=C\C/C=C\CCCCC
EC numbers: 1.14.99.-

The same reaction in each source database:
- ModelSEED rxn22849 (RXN-8323.c): 1,2-(9Z,12Z-octadecadienoyl)-sn-glycero-3-phosphocholine = 2 H+ + 1-18:3-2-18:2-phosphatidylcholine
- ModelSEED rxn24812 (RXN-8323.r): 1,2-(9Z,12Z-octadecadienoyl)-sn-glycero-3-phosphocholine = 2 H+ + 1-18:3-2-18:2-phosphatidylcholine
